MNXR195509: NADH dehydrogenase (menaquinone-8 & 0 protons)

Reaction: NADH (MNXM10) + menaquinone-8 (MNXM1370054) + H(+) (MNXM1) = menaquinol-8 (MNXM1368770) + NAD(+) (MNXM8)
Mass and charge balanced.
Compounds:
- NADH (MNXM10; chebi:57945), C21H27N7O14P2, charge -2, SMILES NC(=O)C1=CN([C@@H]2O[C@H](COP(=O)([O-])OP(=O)([O-])OC[C@H]3O[C@@H](N4C=NC5=C4N=CN=C5N)[C@H](O)[C@@H]3O)[C@@H](O)[C@H]2O)C=CC1
- menaquinone-8 (MNXM1370054; chebi:44027), C51H72O2, charge 0, SMILES CC(C)=CCC/C(C)=C/CC/C(C)=C/CC/C(C)=C/CC/C(C)=C/CC/C(C)=C/CC/C(C)=C/CC/C(C)=C/CC1=C(C)C(=O)C2=C(C=CC=C2)C1=O
- H(+) (MNXM1; mnx:PROTON), H, charge 1, SMILES [H+]
- menaquinol-8 (MNXM1368770; chebi:61684), C51H74O2, charge 0, SMILES CC(C)=CCC/C(C)=C/CC/C(C)=C/CC/C(C)=C/CC/C(C)=C/CC/C(C)=C/CC/C(C)=C/CC/C(C)=C/CC1=C(C)C(O)=C2C=CC=CC2=C1O
- NAD(+) (MNXM8; chebi:57540), C21H26N7O14P2, charge -1, SMILES NC(=O)C1=CC=C[N+]([C@@H]2O[C@H](COP(=O)([O-])OP(=O)([O-])OC[C@H]3O[C@@H](N4C=NC5=C4N=CN=C5N)[C@H](O)[C@@H]3O)[C@@H](O)[C@H]2O)=C1
EC numbers: 1.6.5.3 (Transferred entry: 7.1.1.2)

The same reaction in each source database:
- Rhea 29243: menaquinone-8 + NADH + H(+) = menaquinol-8 + NAD(+)
- ModelSEED rxn08971 (NADH dehydrogenase (menaquinone-8 & 0 protons); NADH10): NADH + H+ + Menaquinone 8 = NAD + Menaquinol 8
- VMH NADH10: h + Nicotinamide adenine dinucleotide - reduced + Menaquinone 8 => Nicotinamide adenine dinucleotide + Menaquinol 8
